Organism: Homo sapiens
Source: OmniPath curated transcription factor targets

Targets, with the resources that list them (53):
- DHRS2 (dehydrogenase/reductase 2): ENCODE-proximal
- BMAL1 (basic helix-loop-helix ARNT like 1): CollecTRI, SIGNOR; PMID 17476214
- HSPA1B (heat shock protein family A (Hsp70) member 1B): ENCODE-proximal
- AJUBA (ajuba LIM protein): ENCODE-proximal
- PMF1 (polyamine modulated factor 1): ENCODE-proximal
- MTRNR2L1 (MT-RNR2 like 1 (pseudogene)): ENCODE-proximal
- PSME1 (proteasome activator subunit 1): ENCODE-distal, ENCODE-proximal
- PNN (pinin, desmosome associated protein): ENCODE-proximal
- IGF1 (insulin like growth factor 1): CollecTRI, SIGNOR; PMID 23217713
- GMPR2 (guanosine monophosphate reductase 2): ENCODE-proximal
- NBPF1 (NBPF member 1): ENCODE-proximal
- TINF2 (TERF1 interacting nuclear factor 2): ENCODE-proximal
- CYP7A1 (cytochrome P450 family 7 subfamily A member 1): CollecTRI, IntAct, SIGNOR, TRRUST; PMID 16488887, 16891307
- APOA5 (apolipoprotein A5): CollecTRI, NTNU.Curated, SIGNOR, TRRUST; PMID 16051671, 16891307
- NR1D1 (nuclear receptor subfamily 1 group D member 1): CollecTRI, SIGNOR; PMID 17476214
- NOP9 (NOP9 nucleolar protein): ENCODE-proximal
- HSP90AB1 (heat shock protein 90 alpha family class B member 1): ENCODE-proximal
- TRAPPC6B (trafficking protein particle complex subunit 6B): ENCODE-proximal
- ANG (angiogenin): ENCODE-proximal
- TCP1 (t-complex 1): ENCODE-proximal
- WDR74 (WD repeat domain 74): ENCODE-proximal
- RNASE4 (ribonuclease A family member 4): ENCODE-proximal
- CCL20 (C-C motif chemokine ligand 20): ENCODE-proximal
- NLE1 (notchless homolog 1): ENCODE-proximal
- MRPL18 (mitochondrial ribosomal protein L18): ENCODE-proximal
- HSP90AA1 (heat shock protein 90 alpha family class A member 1): ENCODE-proximal
- ANKRD30BL (ankyrin repeat domain 30B like): ENCODE-proximal
- POLR3E (RNA polymerase III subunit E): ENCODE-proximal
- UNC45B (unc-45 myosin chaperone B): ENCODE-proximal
- ZMYND8 (zinc finger MYND-type containing 8): ENCODE-proximal
- DCAF11 (DDB1 and CUL4 associated factor 11): ENCODE-proximal
- ALDOB (aldolase, fructose-bisphosphate B): CollecTRI, SIGNOR, TRRUST; PMID 16891307
- HSPD1 (heat shock protein family D (Hsp60) member 1): ENCODE-proximal
- OTC (ornithine transcarbamylase): CollecTRI, SIGNOR, TRRUST; PMID 16891307
- PCK2 (phosphoenolpyruvate carboxykinase 2, mitochondrial): CollecTRI, ENCODE-proximal, SIGNOR, TRRUST; PMID 16891307
- DHRS1 (dehydrogenase/reductase 1): ENCODE-proximal
- CYP2C9 (cytochrome P450 family 2 subfamily C member 9): CollecTRI, TRRUST; PMID 16882880
- MLYCD (malonyl-CoA decarboxylase): CollecTRI, TRRUST; PMID 16434556
- FANK1 (fibronectin type III and ankyrin repeat domains 1): ENCODE-proximal
- EMC9 (ER membrane protein complex subunit 9): ENCODE-proximal
- MFN2 (mitofusin 2): CollecTRI, TRRUST; PMID 17828388
- USPL1 (ubiquitin specific peptidase like 1): ENCODE-proximal
- APOB (apolipoprotein B): ENCODE-proximal
- KHNYN (KH and NYN domain containing): ENCODE-proximal
- MSTN (myostatin): CollecTRI, SIGNOR; PMID 23217713
- NEDD8 (NEDD8 ubiquitin like modifier): ENCODE-proximal
- THTPA (thiamine triphosphatase): ENCODE-proximal
- RBM39 (RNA binding motif protein 39): ENCODE-proximal
- IPO4 (importin 4): ENCODE-proximal
- APOC3 (apolipoprotein C3): CollecTRI, SIGNOR, TRRUST; PMID 16891307
- PRMT5 (protein arginine methyltransferase 5): ENCODE-proximal
- HSPE1 (heat shock protein family E (Hsp10) member 1): ENCODE-proximal
- HNF4A (hepatocyte nuclear factor 4 alpha): ENCODE-proximal

Transcription factor: PPARGC1A (PPARG coactivator 1 alpha)
